Organism: Pseudomonas aeruginosa PAO1
Location: Unknown
General function: signal transduction, regulation of transcription, DNA-templated
Specific function: sequence-specific DNA binding transcription factor activity, signal transducer activity

Gene Ontology:
Function: sequence-specific DNA binding transcription factor activity; signal transducer activity
Process: signal transduction; regulation of transcription, DNA-templated

Protein: hypothetical protein (PA0125)